Organism: Bacillus halodurans C-125
Source: RegPrecise 3
Regulator type: Transcription factor
Regulation mode: repressor
Size: 1 genes in 1 operons
Method: comparative genomics reconstruction; positions are relative to the first gene's start codon

Regulated operons:
- hmp. Sites: TAAATATGTATTTTAAATATTGATTAA at -95 (score 6.2); TAAATATGTATACAAAATACTTATTTA at -48 (score 6.7). Genes: hmp (BH1058): Flavohemoprotein.

Regulon: NsrR regulon
Biological process: Nitrosative stress response
Effector: Nitric oxide
Regulator family: Rrf2
Regulator locus tag: BH1057
Regulog: NsrR - Bacillales
